MNXR180261: TR_met628_c_m

Reaction: (+)-7-isojasmonate (MNXM5997) [side 1] = (+)-7-isojasmonate (MNXM5997) [side 2]
Mass and charge balanced. Transport between compartments.

The same reaction in each source database:
- ModelSEED rxn33033 (TR_met628_c_m): (+)-7-Isojasmonic acid [inside] = (+)-7-Isojasmonic acid [outside]
- ModelSEED rxn33044 (TR_met628_c_x): (+)-7-Isojasmonic acid [inside] = (+)-7-Isojasmonic acid [outside]
